Islatravir hydrate (JAN/USAN)
KEGG drug D11914

[Properties]
Formula: C12H12FN5O3. H2O
Exact mass: 311.1030
Mol weight: 311.27

[Efficacy]
Antiviral, Reverse transcriptase inhibitor

[Targets]
HIV-1 reverse transcriptase

[Pathways of the targets]
Viral genome structure (ko03230)
Viral replication (ko03240)
Viral life cycle - HIV-1 (ko03250)

[Classification]
Antimicrobials > Antivirals > Genome replication inhibitor > HIV reverse transcriptase inhibitor

[Comment]
Chemical structure group: DG03126
Product (mixture): D13246<JP>

[Cross-references]
CAS: 2408129-39-3
PubChem: 497620327
